Pyruvate fermentation to lactate in Gillichthys seta (Shortjaw mudsucker)

Class: Fermentation

Sub-pathway: (S)-lactate from pyruvate
Step 1 of 1: L-lactate dehydrogenase A chain, gene ldha, UniProt P69084, EC 1.1.1.27
  (S)-lactate + NAD(+) <=> pyruvate + NADH + H(+) [RHEA:23444]
  Location: Cytoplasm
  Evidence for the pathway: by similarity
